Complex: PKA RIbeta holoenzyme
Organism: Mus musculus
Source: CORUM 5.0

Subunits:
1. Prkaca
2. Prkar1b